Automatic matches of the figure's words to Homo sapiens gene names (unchecked): CA1, CD4, CD28, LAT, LCK, PLCG1
Automatic matches of the figure's words to Mus musculus gene names (unchecked): Cd4, Cd28, Lat, Lck, Plcg1, Crem

Caption: Model of how the source and context of activated Gαs and cAMP may determine whether they enhance or inhibit TCR-stimulated IL-2 transcription. Interactions between the TCR and peptide-major histocompatibility complex (MHC) lead to recruitment of CD4 and its associated kinase, p56-Lck, which phosphorylates tyrosine residues in the cytoplasmic tails of the TCR subunits, leading to recruitment and phosphorylation of the tyrosine kinase, ZAP-70. CD28 co-stimulation provides an additional signal that is needed for complete T cell activation and regulation of IL-2 production []. ZAP-70 and p56-Lck then phosphorylate and activate numerous downstream target proteins, including PLC-γ, leading to Ca2+ increases and activation of a variety of downstream pathways including translocation of NFAT to the nucleus and activation of IL-2 transcription [] (black and white pathway). Gαs stimulated by a mechanism that does not involve GsPCRs, but which could potentially involve the TCR, enhances TCR-stimulated IL-2 transcription by a mechanism that may involve binding of pCREB to the CRE site of the IL-2 promoter [] during the initial stages of TCR stimulation (green pathway, Stimulatory Step 1). In contrast GsPCRs decrease TCR-stimulated IL-2 transcription, potentially by utilizing both Gαs and Gβγ signaling in cells that have been exposed to at least two days of TCR stimulation (red pathway, Inhibitory Step 2). The inhibitory GsPCR/Gαs/cAMP pathway may involve binding of CREM, which gradually replaces pCREB, to the CRE site of the IL-2 promoter [] or the formation of NFAT/ICER complexes on NFAT/AP-1 composite sites in the IL-2 promoter [], leading to repression of transcription (Inhibitory Step 2). Previous studies suggest that cAMP increases stimulated by the TCR are smaller and more transient than those stimulated by GsPCRs, as depicted by the relative sizes of the cAMP symbols, and this may contribute to the opposite effects on IL-2 transcription. Simultaneously, Gβγ may inhibit TCR-stimulated IL-2 transcription [] by decreasing TCR-stimulated Ca2+ increases through Cav1 channels (Inhibitory Step 2), which are activated by the TCR by an unknown mechanism []. Ca2+-calmodulin-activated calcineurin dephosphorylates NFAT, exposing a nuclear localization sequence (NLS) and leading to nuclear translocation.
Paper: Inhibition of Gαs/cAMP Signaling Decreases TCR-Stimulated IL-2 transcription in CD4+ T Helper Cells. Thomas R. Hynes, et al. J Mol Signal. 2015;10:2. PMC4831273, F9
Pathway figure: How the source and context of activated GAs and cAMP may determine whether they enhance or inhibit TCR-stimulated IL-2 transcription
